Pathway figure: Lipid peroxidation pathway and the antioxidant system of ferroptosis
Paper: Ferroptosis, a Regulated Neuronal Cell Death Type After Intracerebral Hemorrhage. Qinqin Bai, et al. Front Cell Neurosci. 2020;14:591874. PMC7701249, F1
Automatic matches of the figure's words to Homo sapiens gene names (unchecked): GPX4

Caption: The lipid peroxidation pathway and the antioxidant system of ferroptosis. System xc− exports glutamate out of the cell and imports cystine into the cell. Cystine in the cell is reduced to cysteine, which combined with glycine and glutamate for the synthesis of GSH. GSH is a synthetic substrate for glutathione peroxidase 4 (GPX4), which can resist lipid peroxidation and ferroptosis. FSP1 is transferred to the plasma membrane through myristoylation, where it mediates the reduction of CoQ10 to ubiquinol using NAD(P)H, which inhibits lipid peroxides. Vitamin E can inhibit lipid peroxidation with its radical-trapping activities. GSH, glutathione; FSP1, ferroptosis suppressor protein 1; CoQ10, coenzyme Q10; NAD(P)H, nicotinamide adenine dinucleotide phosphate.
